1-Organyl-2-lyso-sn-glycero-3-phosphocholine
KEGG compound C04317
Also called: 1-Radyl-2-lyso-sn-glycero-3-phosphocholine; 1-Alkyl-2-lyso-sn-glycero-3-phosphocholine; 1-Alkyl-sn-glycero-3-phosphocholine

Properties
- Formula: C8H20NO6PR

Reactions
- Acetyl-CoA + 1-Organyl-2-lyso-sn-glycero-3-phosphocholine <=> CoA + 2-Acetyl-1-alkyl-sn-glycero-3-phosphocholine (R03437, EC 2.3.1.67)
- Acyl-CoA + 1-Organyl-2-lyso-sn-glycero-3-phosphocholine <=> CoA + 1-Radyl-2-acyl-sn-glycero-3-phosphocholine (R03438, EC 2.3.1.23, 2.3.1.63)
- 2-Acetyl-1-alkyl-sn-glycero-3-phosphocholine + H2O <=> 1-Organyl-2-lyso-sn-glycero-3-phosphocholine + Acetate (R04452, EC 3.1.1.47)
- 1-Alkyl-2-arachidonyl-sn-glycero-3-phosphocholine + 1-Alkyl-2-lyso-sn-glycero-3-phosphoethanolamine <=> 1-Alkyl-2-arachidonyl-sn-glycero-3-phosphoethanolamine + 1-Organyl-2-lyso-sn-glycero-3-phosphocholine (R04720, EC 2.3.1.147)
- 1-Radyl-2-acyl-sn-glycero-3-phosphocholine + 1-Alkyl-2-lyso-sn-glycero-3-phosphoethanolamine <=> 1-Alkyl-2-acylglycerophosphoethanolamine + 1-Organyl-2-lyso-sn-glycero-3-phosphocholine (R04721, EC 2.3.1.148)
- 2-Acetyl-1-alkyl-sn-glycero-3-phosphocholine + 1-Organyl-2-lyso-sn-glycero-3-phospholipid <=> 1-Radyl-2-acetyl-sn-glycero-3-phospholipid + 1-Organyl-2-lyso-sn-glycero-3-phosphocholine (R04722, EC 2.3.1.149)
- 1-Radyl-2-acyl-sn-glycero-3-phosphocholine + H2O <=> 1-Organyl-2-lyso-sn-glycero-3-phosphocholine + Carboxylate (R07387, EC 3.1.1.4)

Pathways
- Ether lipid metabolism (map00565)
- Metabolic pathways (map01100)

Classification
- Lipids > GP  Glycerophospholipids > GP01 Glycerophosphocholines > GP0106 Monoalkylglycerophosphocholines

Comment
- Generic compound in reaction hierarchy

Cross-references
- PubChem: 6975
- LIPIDMAPS: LMGP01060014
